microRNA: hsa-miR-6744-3p
Species: Homo sapiens
Database: miRTarBase
Content: experimentally tested microRNA to target interactions; genes are those of the organism named

Weak evidence from HITS-CLIP, PMID 19536157 (9):
SVOP, CABP4, MVK, SMAD2, VAMP1, B4GALNT3, LIF, VPS8, BKGD

Weak evidence from HITS-CLIP, PMID 22927820 (2):
MTMR9, TMEM186

Weak evidence from HITS-CLIP, PMID 23313552 (38):
- ZYG11A (zyg-11 family member A, cell cycle regulator)
- SGTB (small glutamine rich tetratricopeptide repeat co-chaperone beta)
- UBOX5 (U-box domain containing 5)
- HAS2 (hyaluronan synthase 2)
- MYLK3 (myosin light chain kinase 3)
- TXK (TXK tyrosine kinase)
- ZNF578 (zinc finger protein 578)
- H2BC11 (H2B clustered histone 11)
- KCNK6 (potassium two pore domain channel subfamily K member 6)
- MYO1F (myosin IF)
- MSRB2 (methionine sulfoxide reductase B2)
- LGSN (lengsin, lens protein with glutamine synthetase domain)
- CCDC125 (coiled-coil domain containing 125)
- SPRING1 (SREBF pathway regulator in golgi 1)
- HMGB1 (high mobility group box 1)
- ZNF7 (zinc finger protein 7)
- RNF19B (ring finger protein 19B)
- GK5 (glycerol kinase 5)
- FOXRED2 (FAD dependent oxidoreductase domain containing 2)
- PGM2L1 (phosphoglucomutase 2 like 1)
- F2RL1 (F2R like trypsin receptor 1)
- FAAP24 (FA core complex associated protein 24)
- LINC00598 (long independently transcribed non-coding RNA 598)
- AGMAT (agmatinase (putative))
- NSUN4 (NOP2/Sun RNA methyltransferase 4)
- GPRIN3 (GPRIN family member 3)
- DNAJB4 (DnaJ heat shock protein family (Hsp40) member B4)
- PCP4L1 (Purkinje cell protein 4 like 1)
- C14orf119 (chromosome 14 open reading frame 119)
- DRAXIN (dorsal inhibitory axon guidance protein)
- CPT1A (carnitine palmitoyltransferase 1A)
- PRXL2A (peroxiredoxin like 2A)
- ZNF426 (zinc finger protein 426)
- GTF2H3 (general transcription factor IIH subunit 3)
- ISCA2 (iron-sulfur cluster assembly 2)
- KLHL27 (kelch like family member 27)
- SUGP1 (SURP and G-patch domain containing 1)
- SH3BP5 (SH3 domain binding protein 5)

Weak evidence from HITS-CLIP, PMID 23824327 (86):
- AAK1 (AP2 associated kinase 1)
- ADK (adenosine kinase)
- AGTRAP (angiotensin II receptor associated protein)
- AKR7A2 (aldo-keto reductase family 7 member A2)
- ANTXR1 (ANTXR cell adhesion molecule 1)
- APOBEC3A (apolipoprotein B mRNA editing enzyme catalytic subunit 3A)
- ARPC2 (actin related protein 2/3 complex subunit 2)
- C15orf40 (chromosome 15 open reading frame 40)
- CAND1 (cullin associated and neddylation dissociated 1)
- CARHSP1 (calcium regulated heat stable protein 1)
- CCR4 (C-C motif chemokine receptor 4)
- CEP104 (centrosomal protein 104)
- CISD2 (CDGSH iron sulfur domain 2)
- CMBL (carboxymethylenebutenolidase homolog)
- CNKSR3 (CNKSR family member 3)
- COL9A2 (collagen type IX alpha 2 chain)
- CXorf38 (chromosome X open reading frame 38)
- CYLD (CYLD lysine 63 deubiquitinase)
- DEGS1 (delta 4-desaturase, sphingolipid 1)
- DENR (density regulated re-initiation and release factor)
- EIF2A (eukaryotic translation initiation factor 2A)
- ENSA (endosulfine alpha)
- FAM221B (family with sequence similarity 221 member B)
- FBLIM1 (filamin binding LIM protein 1)
- FBXL2 (F-box and leucine rich repeat protein 2)
- FBXO44 (F-box protein 44)
- FPR2 (formyl peptide receptor 2)
- FUT2 (fucosyltransferase 2 (H blood group))
- FXN (frataxin)
- GABPB1 (GA binding protein transcription factor subunit beta 1)
- GCNT1 (glucosaminyl (N-acetyl) transferase 1)
- GMEB1 (glucocorticoid modulatory element binding protein 1)
- HRH4 (histamine receptor H4)
- HS3ST1 (heparan sulfate-glucosamine 3-sulfotransferase 1)
- HSPA4L (heat shock protein family A (Hsp70) member 4 like)
- ICA1L (islet cell autoantigen 1 like)
- IDE (insulin degrading enzyme)
- IFT38 (intraflagellar transport 38)
- JDP2 (Jun dimerization protein 2)
- LIAS (lipoic acid synthetase)
- MACF1 (microtubule actin crosslinking factor 1)
- MANEAL (mannosidase endo-alpha like)
- MCTS1 (MCTS1 re-initiation and release factor)
- MELK (maternal embryonic leucine zipper kinase)
- MSANTD3 (Myb/SANT DNA binding domain containing 3)
- NANOS1 (nanos C2HC-type zinc finger 1)
- NEK8 (NIMA related kinase 8)
- NIPAL1 (NIPA like domain containing 1)
- NOA1 (nitric oxide associated 1)
- NPHP3 (nephrocystin 3)
- NUDT3 (nudix hydrolase 3)
- OPA3 (outer mitochondrial membrane lipid metabolism regulator OPA3)
- ORAI2 (ORAI calcium release-activated calcium modulator 2)
- PAK3 (p21 (RAC1) activated kinase 3)
- PDE6A (phosphodiesterase 6A)
- PGK1 (phosphoglycerate kinase 1)
- PHF21B (PHD finger protein 21B)
- PIGM (phosphatidylinositol glycan anchor biosynthesis class M)
- PIK3C2A (phosphatidylinositol-4-phosphate 3-kinase catalytic subunit type 2 alpha)
- PLSCR1 (phospholipid scramblase 1)
- PNPLA3 (patatin like domain 3, 1-acylglycerol-3-phosphate O-acyltransferase)
- PRR13 (proline rich 13)
- RBL1 (RB transcriptional corepressor like 1)
- RPS6 (ribosomal protein S6)
- RTL10 (retrotransposon Gag like 10)
- RTN2 (reticulon 2)
- SCO1 (synthesis of cytochrome C oxidase 1)
- SEC24D (SEC24 homolog D, COPII component)
- SENP8 (SUMO peptidase family member, NEDD8 specific)
- SIAH3 (siah E3 ubiquitin protein ligase family member 3)
- SLC38A5 (solute carrier family 38 member 5)
- SPCS1 (signal peptidase complex subunit 1)
- TM4SF5 (transmembrane 4 L six family member 5)
- TMEM181 (transmembrane protein 181)
- TOMM40 (translocase of outer mitochondrial membrane 40)
- TRIB1 (tribbles pseudokinase 1)
- TTC31 (tetratricopeptide repeat domain 31)
- WFDC6 (WAP four-disulfide core domain 6)
- XPOT (exportin for tRNA)
- XRCC2 (X-ray repair cross complementing 2)
- YPEL1 (yippee like 1)
- ZC2HC1C (zinc finger C2HC-type containing 1C)
- ZCCHC8 (zinc finger CCHC-type containing 8)
- ZNF34 (zinc finger protein 34)
- ZNF568 (zinc finger protein 568)
- ZNF626 (zinc finger protein 626)

Weak evidence from HITS-CLIP, PMID 27418678 (2):
PHETA1 WASF2

Weak evidence from HITS-CLIP, PMID 28735896 (2):
KREMEN1, XPC

Weak evidence from PAR-CLIP, PMID 20371350 (1):
TMEM184A

Weak evidence from PAR-CLIP, PMID 21572407 (2):
F2RL3, TMEM97

Weak evidence from PAR-CLIP, PMID 22012620 (3):
GPD1 MON1B TMEM67

Weak evidence from PAR-CLIP, PMID 23446348 (9):
AGO3, ARHGDIA, CACYBP, CYCS, DSTYK, HNRNPA3, SDHAF1, SLC35F6, TESK2

Weak evidence from PAR-CLIP, PMID 23592263 (5):
- MCFD2 (multiple coagulation factor deficiency 2, ER cargo receptor complex subunit)
- CAPN15 (calpain 15)
- AGPAT3 (1-acylglycerol-3-phosphate O-acyltransferase 3)
- CBX5 (chromobox 5)
- SLC38A2 (solute carrier family 38 member 2)

Weak evidence from PAR-CLIP, PMID 23708386 (1):
H4C7

Weak evidence from PAR-CLIP, PMID 26701625 (6):
ARL17B, ADGRL1, MIDEAS, SMCR8, KCNC4, GLG1

Weak evidence from PAR-CLIP, PMID 27292025 (5):
GPBP1 IFITM3 RPL41 STC2 ZNF70
